Reaction catalysed:
- a di-trans,poly-cis-dolichyl phosphate + GDP-alpha-D-mannose = a di-trans,poly-cis-dolichyl beta-D-mannosyl phosphate + GDP
Rhea reactions: a di-trans,poly-cis-dolichyl phosphate + GDP-alpha-D-mannose = a di-trans,poly-cis-dolichyl beta-D-mannosyl phosphate + GDP (RHEA:21184)
Cofactors recorded on its proteins: Mg(2+) (13), Mn(2+) (13), Ca(2+) (12)
Pathways recorded on its proteins:
- Protein modification; protein glycosylation (12)
- Protein modification; lipoprotein biosynthesis (N-acyl transfer) (2)
- Glycolipid biosynthesis; glycosylphosphatidylinositol-anchor biosynthesis (1)

Swiss-Prot proteins (16 in 16 organisms):
- Arabidopsis thaliana (Mouse-ear cress): DPMS1 (Q9LM93)
- Bos taurus (Bovine): DPM1 (Q1JQ93)
- Cricetulus griseus (Chinese hamster) (Cricetulus barabensis griseus): DPM1 (Q9WU83)
- Dictyostelium discoideum (Social amoeba): dpm1 (Q54LP3)
- Drosophila melanogaster (Fruit fly): Dpm1 (Q9VIU7)
- Homo sapiens (Human): DPM1 (O60762)
- Leishmania mexicana: dpms (O96795)
- Mus musculus (Mouse): Dpm1 (O70152)
- Mycobacterium bovis (strain BCG / Pasteur 1173P2): lnt (A0A0H3M5A8)
- Mycobacterium tuberculosis (strain ATCC 25618 / H37Rv): ppm1 (O53493)
- Mycolicibacterium smegmatis (strain ATCC 700084 / mc(2)155) (Mycobacterium smegmatis): ppm1 (A0QZ12)
- Mycosarcoma maydis (Corn smut fungus) (Ustilago maydis): DPM1 (P54856)
- Pyrococcus furiosus (strain ATCC 43587 / DSM 3638 / JCM 8422 / Vc1): PF0058 (Q8U4M3)
- Saccharomyces cerevisiae (strain ATCC 204508 / S288c) (Baker's yeast): DPM1 (P14020)
- Schizosaccharomyces pombe (strain 972 / ATCC 24843) (Fission yeast): dpm1 (O14466)
- Sus scrofa (Pig): DPM1 (A5GFZ5)

This is EC 2.4.1.83, dolichyl-phosphate beta-D-mannosyltransferase.
Other names: dolichol-phosphate mannose synthase; dolichol-phosphate mannosyltransferase; mannosylphosphodolichol synthase; mannosylphosphoryldolichol synthase
Class: Transferases (EC 2.-.-.-) > Glycosyltransferases (EC 2.4.-.-) > Hexosyltransferases (EC 2.4.1.-)
Comments:
- Acts only on long-chain polyprenyl phosphates and alpha-dihydropolyprenyl phosphates, larger than C35.
